Ortholog: ecdysteroid 25-hydroxylase
KEGG ortholog K10720
Symbol: PHM, CYP306A1
EC: 1.14.-.-

## Reactions catalysed
  2,22,25-Trideoxyecdysone <=> 2,22-Dideoxyecdysone (R08133)
  14alpha-Hydroxy-5beta-cholest-7-ene-3,6-dione <=> 2,22-Dideoxy-3-dehydroecdysone (R08136)

## Pathways
  Insect hormone biosynthesis (map00981)
  Metabolic pathways (map01100)

## Modules
  Molting hormone biosynthesis, insects, 2,22,25-trideoxyecdysone => ecdysone => 20-hydroxyecdysone (M01013)

## Functional classification
  KEGG Orthology (KO) > Brite Hierarchies > Protein families: metabolism > Cytochrome P450
  Cytochrome P450 > Cytochrome P450, animal type > CYP306 family

## Genes in model organisms
  Drosophila melanogaster (fruit fly): phtm

## Cross-references
  GO: 0035302

## References
  Warren JT et al. Phantom encodes the 25-hydroxylase of Drosophila melanogaster and Bombyx mori: a P450 enzyme critical in ecdysone biosynthesis. Insect Biochem Mol Biol 34:991-1010 (2004) doi:10.1016/j.ibmb.2004.06.009
